Left side:
- guanosine(34) in tRNA: GENERIC:10341; reactive part GMP residue (CHEBI:74269, position 34)
- S-adenosyl-L-methionine [S-adenosyl-L-methionine zwitterion]: CHEBI:59789; formula C15H23N6O5S, charge 1; SMILES C[S+](CC[C@H]([NH3+])C(=O)[O-])C[C@H]1O[C@@H](n2cnc3c(N)ncnc32)[C@H](O)[C@@H]1O
Right side:
- 2'-O-methylguanosine(34) in tRNA: GENERIC:20520; reactive part 2'-O-methylguanosine 5'-phosphate residue (CHEBI:74445, position 34)
- S-adenosyl-L-homocysteine [S-adenosyl-L-homocysteine zwitterion]: CHEBI:57856; formula C14H20N6O5S, charge 0; SMILES Nc1ncnc2c1ncn2[C@@H]1O[C@H](CSCC[C@H]([NH3+])C(=O)[O-])[C@@H](O)[C@H]1O
- H(+) [hydron]: CHEBI:15378; formula H, charge 1; SMILES [H+]
Reaction SMILES (left to right): *O[C@H]1[C@@H](O)[C@H](N2C=NC3=C2N=C(N)NC3=O)O[C@@H]1COP(*)(=O)[O-].C[S+](CC[C@H]([NH3+])C(=O)[O-])C[C@H]1O[C@@H](N2C=NC3=C2N=CN=C3N)[C@H](O)[C@@H]1O>>*O[C@H]1[C@@H](OC)[C@H](N2C=NC3=C2N=C(N)NC3=O)O[C@@H]1COP(*)(=O)[O-].NC1=NC=NC2=C1N=CN2[C@@H]1O[C@H](CSCC[C@H]([NH3+])C(=O)[O-])[C@@H](O)[C@H]1O.[H+]
Status: approved, chemically balanced.

Enzymes curated in Swiss-Prot (8 proteins, 8 organisms):
- Bacillus subtilis (strain 168): cspR, tRNA (cytidine(34)/5-carboxymethylaminomethyluridine(34)/guanosine(34)-2'-O)-methyltransferase (O31590; physiological direction left-to-right; experimental; PMID:40794868)
- Drosophila melanogaster (Fruit fly): Trm7-34, tRNA (guanosine(34)-2'-O)-methyltransferase (Q9VDD9; experimental; PMID:31943105)
- Geobacillus stearothermophilus (Bacillus stearothermophilus): tRNA (cytidine(34)/5-carboxymethylaminomethyluridine(34)/guanosine(34)-2'-O)-methyltransferase (P32813; physiological direction left-to-right; by sequence model)
- Lactobacillus gasseri (strain ATCC 33323 / DSM 20243 / BCRC 14619 / CIP 102991 / JCM 1131 / KCTC 3163 / NCIMB 11718 / NCTC 13722 / AM63): LGAS_1346, tRNA (cytidine(34)/5-carboxymethylaminomethyluridine(34)/guanosine(34)-2'-O)-methyltransferase (Q042B4; physiological direction left-to-right; by sequence model)
- Lactococcus lactis subsp. cremoris (strain MG1363): llmg_1343, tRNA (cytidine(34)/5-carboxymethylaminomethyluridine(34)/guanosine(34)-2'-O)-methyltransferase (A2RKW7; physiological direction left-to-right; by sequence model)
- Listeria innocua serovar 6a (strain ATCC BAA-680 / CLIP 11262): lin0934, tRNA (cytidine(34)/5-carboxymethylaminomethyluridine(34)/guanosine(34)-2'-O)-methyltransferase (P69001; physiological direction left-to-right; by sequence model)
- Listeria monocytogenes serotype 4b (strain F2365): LMOf2365_0956, tRNA (cytidine(34)/5-carboxymethylaminomethyluridine(34)/guanosine(34)-2'-O)-methyltransferase (Q721N0; physiological direction left-to-right; by sequence model)
- Streptococcus pyogenes serotype M28 (strain MGAS6180): M28_Spy0301, tRNA (cytidine(34)/5-carboxymethylaminomethyluridine(34)/guanosine(34)-2'-O)-methyltransferase (Q48V41; physiological direction left-to-right; by sequence model)

Literature: PMID:31943105

These participants make up RHEA:85171: guanosine(34) in tRNA + S-adenosyl-L-methionine = 2'-O-methylguanosine(34) in tRNA + S-adenosyl-L-homocysteine + H(+)
Gene Ontology function: GO:0106340 tRNA (guanosine(34)-2'-O-ribose)-methyltransferase activity
Cross-references: MetaCyc RXN-11868; KEGG R02917
Specific form of: a ribonucleotide in RNA + S-adenosyl-L-methionine = a 2'-O-methylribonucleotide in RNA + S-adenosyl-L-homocysteine + H(+) (RHEA:58956)
